Candidate Homo sapiens genes, from OCR of the figure and alias matching: EIF2A, ATF4, DAXX

Caption: Simplified schematic of the crosstalk between UPR and proteasome-mediated protein degradation is shown. “S” represents substrate proteins being targeted to the 26S proteasome. Viral proteins that modulate or interact with these pathways at various stages are shown in green. Compounds or antibodies that were reported to inhibit CMV replication by targeting specific steps in a given pathway are shown in red. Cellular proteins appear in gray. CMV, cytomegalovirus; UPR, unfolded protein response.
Paper: New Cell-Signaling Pathways for Controlling Cytomegalovirus Replication. S. Roy, et al. Am J Transplant. ;14(6):1249-1258. PMC4280670, F3
Pathway figure: New Cell-Signaling Pathways for Controlling Cytomegalovirus Replication
